Possible Homo sapiens genes, matched automatically to the figure's text: ATF6, XBP1, EIF2A, ATF4, EDEM1, CHAC1, ATF3

Caption: ZIKV-induced ER stress initiates host cell unfolded protein response (UPR). ZIKV infection induces ER stress due to the increased amount of unfolded/misfolded viral (red strand) and host cell (grey strand) protein aggregates in the ER lumen. The accumulation of these partially processed proteins leads to the overwhelming demand of correct protein folding. To facilitate protein folding, GRP78 (orange) dissociates from the stress sensors (IRE1, ATF6, and PERK) and binds to the misfolded/unfolded proteins. Expression of other chaperones is also elevated to address the overwhelming protein folding demand during ZIKV infection. Binding of misfolded protein to PERK (green) activates the sensor and triggers phosphorylation of eIF2⍺ that in turn stimulates 1) global translational block except for selective mRNA involved in UPR, and 2) formation of stress granules. However, ZIKV bypasses global translation block and inhibits stress granules formation, but the mechanistic details of these viral interference are still unclear. Activation of ATF6 (yellow) promotes the protein proteolytical processing in the Golgi apparatus into ATF6n, ATF6n nuclear translocation, and expression of UPR target genes including XBP1. Activated IRE1 (purple) splices XBP1 transcript which produces an active transcription factor (XBP1s) that stimulates expansion of the ER volume, and expression of CHOP and ERAD factors such as EDEM-1. Alternatively, IRE1 can trigger ASK1-p38 MAPK pathway that enhances CHOP apoptotic activities and promotes other apoptotic-related activities under severe ER stress condition. Blue pointed arrows denote activation, blue blunt-end arrows denote inhibition, and red pointed arrows denote increased expression/activity
Paper: Endoplasmic reticulum: a focal point of Zika virus infection. Muhammad Izzuddin Mohd Ropidi, et al. J Biomed Sci. 2020;27:27. PMC6971992, F2
Pathway figure: ZIKV-induced ER stress initiates host cell unfolded protein response (UPR)
